XMP biosynthesis via salvage pathway in Yersinia enterocolitica serotype O:8 / biotype 1B (strain NCTC 13174 / 8081)

Class: Purine metabolism

Sub-pathway: XMP from xanthine
Step 1 of 1: Xanthine-guanine phosphoribosyltransferase, gene gpt (YE3205), UniProt A1JNY0, EC 2.4.2.-, 2.4.2.22
  guanine + 5-phospho-alpha-D-ribose 1-diphosphate => GMP + diphosphate [RHEA:25424]
  xanthine + 5-phospho-alpha-D-ribose 1-diphosphate => XMP + diphosphate [RHEA:10800]
  hypoxanthine + 5-phospho-alpha-D-ribose 1-diphosphate => IMP + diphosphate [RHEA:17973]
  Cofactors: Mg(2+)
  Location: Cell inner membrane; Peripheral membrane protein
  Evidence for the pathway: by sequence model
